pepstatin
Rattus norvegicus, Comparative Toxicogenomics Database, MeSH C031375

Pepstatin results in decreased activity of protein:
- Ctsd (PMID 6497855)

Interactions in context:
- pepstatin inhibits the reaction [manganese chloride results in increased expression of BID protein] (PMID 28378122)
- pepstatin inhibits the reaction [manganese chloride results in increased expression of BID protein modified form] (PMID 28378122)
- pepstatin inhibits the reaction [thallium nitrate analog results in increased cleavage of BID protein] (PMID 22669516)
- pepstatin affects the reaction [thallium nitrate results in increased activity of CASP3 protein] (PMID 22669516)
- pepstatin inhibits the reaction [Lipopolysaccharides results in increased cleavage of CASP3 protein] (PMID 39031462)
- pepstatin inhibits the reaction [manganese chloride results in increased cleavage of CASP3 protein] (PMID 28378122)
- pepstatin inhibits the reaction [thallium nitrate analog results in increased activity of CASP3 protein] (PMID 22669516)
- pepstatin inhibits the reaction [Lipopolysaccharides results in increased cleavage of CASP8 protein] (PMID 39031462)
- pepstatin inhibits the reaction [manganese chloride results in increased cleavage of CASP8 protein] (PMID 28378122)
- pepstatin inhibits the reaction [manganese chloride results in increased cleavage of CASP9 protein] (PMID 28378122)
- pepstatin inhibits the reaction [manganese chloride results in increased expression of FASLG protein] (PMID 28378122)

Effects on cell and tissue processes:
- pepstatin inhibits the reaction [Lipopolysaccharides results in decreased cellular metabolic process], in Liver, Cell Line (PMID 39031462)
- pepstatin promotes the reaction [linsidomine results in increased lipid droplet formation], in Myocytes, Cardiac, Cells, Cultured (PMID 28086193)
- pepstatin inhibits the reaction [manganese chloride results in increased positive regulation of cysteine-type endopeptidase activity involved in execution phase of apoptosis], in Astrocytes, Cell Line, Tumor (PMID 28378122)
- pepstatin inhibits the reaction [manganese chloride results in decreased positive regulation of mitochondrial membrane potential], in Astrocytes, Cell Line, Tumor (PMID 28378122)
- pepstatin inhibits the reaction [manganese chloride results in increased positive regulation of release of cytochrome c from mitochondria], in Astrocytes, Cell Line, Tumor (PMID 28378122)
- pepstatin promotes the reaction [linsidomine results in increased protein oxidation], in Myocytes, Cardiac, Cells, Cultured (PMID 28086193)
